The Saccharomyces cerevisiae AMPK, Snf1, Negatively Regulates the Hog1 MAPK Pathway in ER Stress Response
The Saccharomyces cerevisiae AMPK, Snf1, Negatively Regulates the Hog1 MAPK Pathway in ER Stress Response. Tomoaki Mizuno, et al. PLoS Genet. 2015 Sep;11(9):e1005491. PMC4578879, F8

Left panel. In the absence of ER stress, Ssk1 is inactivated through phosphorylation mediated by the upstream phosphorelay system. Right panel. In the presence of ER stress, increased expression of Ssk1 leads to accumulation of dephosphorylated Ssk1 and consequent activation of the Hog1 MAPK cascade. ER stress also induces the activation of Snf1. Activated Snf1 downregulates the signaling from Ssk1 by inhibiting Ssk1 expression.
